Biosynthetic pathway of HA in S
Hyaluronan Molecular Weight Is Controlled by UDP-N-acetylglucosamine Concentration in Streptococcus zooepidemicus. Wendy Yiting Chen, et al. J Biol Chem. 2009 Jul 3;284(27):18007-18014. PMC2709399, F1

Biosynthetic pathway of HA in S. zooepidemicus.
